(E)-2-Methylgeranyl diphosphate (cpd21468) in ModelSEED biochemistry

formula C11H19O7P2, charge -3, mass 328.0; SMILES CC(C)=CCC/C(C)=C(\C)COP(=O)([O-])OP(=O)([O-])[O-]; InChIKey PRUWPPRJQIGKNB-ZHACJKMWSA-K

Synonyms: (E)-2-methylgeranyl diphosphate trianion; (E)-2-methylgeranyl pyrophosphate; (E)-2-methylgeranyl pyrophosphate trianion; (E)-2-methylgeranyl pyrophosphate(3-)

KEGG C20235; MetaCyc CPD-14015; ChEBI 61984

Formed in:
- S-Adenosyl-L-methionine + Geranyldiphosphate => S-Adenosyl-homocysteine + H+ + (E)-2-Methylgeranyl diphosphate (rxn16780, EC 2.1.1.255)
Consumed in:
- H2O + (E)-2-Methylgeranyl diphosphate => PPi + 2-Methylisoborneol (rxn16819, EC 4.2.3.118)
- H2O + (E)-2-Methylgeranyl diphosphate => PPi + 2-methylisoborneol (rxn50081)